MNXR153580: Flavin reductase

Reaction: Reduced riboflavin (MNXM1107624) + NADP(+) (MNXM5) = riboflavin (MNXM270) + NADPH (MNXM738702)
Not balanced or not checked.
EC numbers: 1.5.1.30 (flavin reductase (NADPH)); 1.5.1.41 (riboflavin reductase [NAD(P)H])

The same reaction in each source database:
- BiGG FLVR_1 (Flavin reductase): Nicotinamide adenine dinucleotide phosphate + Reduced riboflavin C17H22N4O6 = H+ + Nicotinamide adenine dinucleotide phosphate - reduced + Riboflavin C17H20N4O6
